MNXR175743: RXN-10029.c

Reaction: 5,6,7,8-tetrahydromethanopterin (MNXM1103753) + 2 Acceptor (MNXM8975) = 7,8-dihydromethanopterin (MNXM3586) + 2 a reduced two electron carrier (MNXM36)
Not balanced or not checked.
Compounds:
- 5,6,7,8-tetrahydromethanopterin (MNXM1103753; chebi:58103), C30H42N6O16P, charge -3, SMILES C[C@@H]1NC2=C(N[C@H]1[C@@H](C)NC1=CC=C(C[C@H](O)[C@H](O)[C@H](O)CO[C@H]3O[C@H](COP(=O)([O-])O[C@@H](CCC(=O)[O-])C(=O)[O-])[C@@H](O)[C@H]3O)C=C1)C(=O)NC(N)=N2
- Acceptor (MNXM8975; keggC:C00028)
- 7,8-dihydromethanopterin (MNXM3586; chebi:72788), C30H40N6O16P, charge -3, SMILES C[C@@H]1NC2=C(N=C1[C@@H](C)NC1=CC=C(C[C@H](O)[C@H](O)[C@H](O)CO[C@H]3O[C@H](COP(=O)([O-])O[C@@H](CCC(=O)[O-])C(=O)[O-])[C@@H](O)[C@H]3O)C=C1)C(=O)NC(N)=N2
- a reduced two electron carrier (MNXM36; metacycM:Donor-H2), H4*, charge 0, SMILES [H][*]([H])([H])[H]

The same reaction in each source database:
- ModelSEED rxn20816 (RXN-10029.c): 7,8-Dihydromethanopterin + 2 Donor-H2 = 2 H+ + H4MPT + 2 Acceptor
